MNXR206557: reaction in the MetaNetX namespace

Reaction: NADH + dihydroceramide + O2 = N-acylsphingosine + NAD(+) + 2 H2O
Not balanced or not checked.
Compounds:
- NADH (MNXM10; chebi:57945), C21H27N7O14P2, charge -2, SMILES NC(=O)C1=CN([C@@H]2O[C@H](COP(=O)([O-])OP(=O)([O-])OC[C@H]3O[C@@H](N4C=NC5=C4N=CN=C5N)[C@H](O)[C@@H]3O)[C@@H](O)[C@H]2O)C=CC1
- dihydroceramide (MNXM1563953; vmhM:dhcrm_hs), C19H38NO3*, charge 0, SMILES [*]C(=O)N[C@@H](CO)[C@H](O)CCCCCCCCCCCCCCC
- O2 (MNXM735438; chebi:15379), O2, charge 0, SMILES O=O
- N-acylsphingosine (MNXM1563937; vmhM:crm_hs), C19H36NO3*, charge 0, SMILES [*]C(=O)N[C@@H](CO)[C@H](O)/C=C/CCCCCCCCCCCCC
- NAD(+) (MNXM8; chebi:57540), C21H26N7O14P2, charge -1, SMILES NC(=O)C1=CC=C[N+]([C@@H]2O[C@H](COP(=O)([O-])OP(=O)([O-])OC[C@H]3O[C@@H](N4C=NC5=C4N=CN=C5N)[C@H](O)[C@@H]3O)[C@@H](O)[C@H]2O)=C1
- H2O (WATER; mnx:WATER), H2O, charge 0, SMILES [H]O[H]

The same reaction in each source database:
- VMH RE2675C: O2 + h + Nicotinamide adenine dinucleotide - reduced + dihydroceramide => 2 Water + Nicotinamide adenine dinucleotide + N-acylsphingosine
